Caption: MicroRNA biogenesis and function. microRNA coding regions in the human genome are found either intergenic or in the introns of annotated genes. microRNA synthesis starts in the nucleus where most of the miRs are transcribed by RNA polymerase II into primary miR transcripts (pri-miR) of several kilobases that contain local stem-loop structures. The first step of miR maturation is cleavage at the stem of the hairpin structure by a microprocessor complex consisting of Drosha (an RNase III protein) together with its cofactor DiGeorge Syndrome Critical Region 8 (DGCR8), which releases a small hairpin structure of 70 nucleotides that is termed a precursor miR (pre-miR). After nuclear processing, pre-miRs are exported to the cytoplasm by exportin 5 (XPO-5), where they are cleaved near the terminal loop by another RNase enzyme called Dicer, thereby releasing an approximately 22 nucleotide miR duplex. This duplex is loaded onto an AGO protein to generate the microRNA-induced silencing complex (miRISC). One strand (guide strand) remains in the AGO protein as a biologically active miR whereas the other stand (passenger strand, known as miR*) is degraded. The mature miR as part of the effector RISC binds to the 3′UTR region of the mRNA and mediates mRNA degradation, destabilization, or translational inhibition. Apart from this canonical pathway, there is an alternative “mirtron” pathway, independent from Drosha and DGCR8. Mirtrons are miRs that originate from spliced-out introns and are created when small RNAs bind to the termini of small intronic hairpins. Pre-microRNA hairpins with 3′ overhangs are so formed and can mature into 22 nucleotides structures, which look and function as normal miRs. microRNAs exert their repressive function intracellularly, but are also released into the extracellular compartment, with this initiating their role as important intercellular communicators as they are taken up by recipient cells. microRNA can be released passively after cell death or injury, or can be actively secreted in different types of extracellular vesicles, including exosomes, microvesicles and apoptotic bodies. Circulating microRNAs form complexes with RNA binding proteins including AGO2 proteins and lipoproteins (HDL and LDL), which protects them from RNAse-dependent degradation. AB, apoptotic body; E, exosome; MV, microvesicle; RNA pol II, RNA polymerase 2.
Paper: MicroRNAs in AKI and Kidney Transplantation. Kristien J. Ledeganck, et al. Clin J Am Soc Nephrol. 2019 Mar 7;14(3):454-468. PMC6419285, F1
Pathway figure: MicroRNA biogenesis and function
